A KEGG ortholog group

Functional classification
* KEGG Orthology (KO) > Brite Hierarchies > Protein families: signaling and cellular processes > Transporters
* Transporters > Other transporters > Electrochemical potential-driven transporters

Name of this ortholog: K+:H+ antiporter
KEGG ortholog K26731
Symbol: CHX, KHA, nhaS4

Genes in model organisms
* Saccharomyces cerevisiae (budding yeast): KHA1
* Arabidopsis thaliana (thale cress): CHX23, CHX14, CHX6B, CHX6A, ATCHX5, ATCHX1, CHX16, CHX2, CHX15, ATCHX7, ATCHX8, ATCHX13, CHX21, CHX19, CHX4, CHX12, CHX11, CHX10, chx28, CHX20, CHX17, CHX26, CHX27, CHX3, CHX9, CHX24, CHX18, CHX25
* Schizosaccharomyces pombe (fission yeast): kha1
* Oryza sativa japonica (Japanese rice): 4327491, 4331269, 4337604, 4338277, 4338641, 4339137, 4344527, 4349570, 4352800, 4352922, 9267291, 9270824
* Synechocystis sp. PCC 6803: slr1595

Cross-references
* COG: COG0475
* TC: 2.A.37.4

References
* Ramirez J et al. A Saccharomyces cerevisiae mutant lacking a K+/H+ exchanger. J Bacteriol 180:5860-5 (1998) PMID:9811642
* Chanroj S et al. Plant-specific cation/H+ exchanger 17 and its homologs are endomembrane K+ transporters with roles in protein sorting. J Biol Chem 286:33931-41 (2011) doi:10.1074/jbc.M111.252650
* Bock KW et al. Integrating membrane transport with male gametophyte development and function through transcriptomics. Plant Physiol 140:1151-68 (2006) doi:10.1104/pp.105.074708
* Inaba M et al. Functional expression in Escherichia coli of low-affinity and high-affinity Na(+)(Li(+))/H(+) antiporters of Synechocystis. J Bacteriol 183:1376-84 (2001) doi:10.1128/JB.183.4.1376-1384.2001
